A compound

Properties:
* Formula: NaAsO2
* Exact mass: 129.9012
* Mol weight: 129.91

Pathways:
* Chemical carcinogenesis - receptor activation (map05207)

Networks:
* PI3K signaling (cancer) (nt06214)

Classification:
* Pesticides > Pesticides > Rodenticides > Inorganic rodenticides

Name of this compound: Sodium arsenite
KEGG compound C11906
Also called: Sodium dioxoarsenate

Cross-references:
* CAS: 7784-46-5
* PubChem: 14068
* ChEBI: 29678
* J-GLOBAL: J4.463F
